N-(1-methyl-2-phenylethyl)adenosine
organism not stated, Comparative Toxicogenomics Database, MeSH C047235

Interactions in context:
- N-(1-methyl-2-phenylethyl)adenosine binds to and results in increased activity of ADORA1 protein (PMID 15987273)
